Caption: Metabolic pathway of fungal sphingolipids and changes in differential metabolites in P. ostreatus under heat stress.
Paper: Metabolic Response of Pleurotus ostreatus to Continuous Heat Stress. Zhiyu Yan, et al. Front Microbiol. 2019;10:3148. PMC6990131, FIGURE 6
Pathway figure: Metabolic pathway of fungal sphingolipids and changes in differential metabolites in P
